zinc chloride
Drosophila melanogaster, Comparative Toxicogenomics Database, MeSH C016837

Zinc chloride results in increased expression of mRNA:
- aay, AcCoAS, ALiX, alphaTry, Ance, AP-1sigma, Apc, Aps, Arp3, Atg5, Atg8a, ben, bocks, bun, casp, cathD, Cdc42, cindr, Cip4, ClC-b, cni, Cortactin, Cpr11B, CR30029, CREG, CtsL1, Cul3, CycG, Cyfip, Cyp12a5, Cyp309a1, Cyp4ac3, Cyp4d2, Cyp6a14, Cyp6d5, Cyp9f2, Damm, DAT, didum, drongo, Efr, egl, Est-P, Fer1HCH, Fer2LCH, Fit1, GstD2, GstD5, GstE3, Hmt-1, Hn, Hnf4, Hph, IA-2, Jheh1, Jon25Bi, Jon66Cii, kel, Lam, Lerp, Lk6, lncRNA:CR42862, Lnk, lqf, LysX, Men, mex1, Mob2, MP1, MsrA, MtnA, MtnB, MtnC, Muc18B, Naam, nahoda, NAT1, NimB4, Oatp33Eb, Oatp74D, Oda, Odc1, O-fut1, p47, Paip2, Pat1, path, Pcp, Pdk, Pfrx, PGRP-SC2, Phae1, pod1, PPO1, Ppt2, Ptp52F, puc, pug, Pxd, Rab5, Rab7, ref(2)P, rgr, Rheb, RhoGAP15B, RhoGAP18B, Rm62, Rpn9, Sam-S, Sap-r, sax, sbr, schlank, Sclp, Septin1, Serinc, siz, Spn27A, Spn55B, Src42A, srp, Start1, Syx7, Thor, TM4SF, tra2, trbl, Tre1, Tsp2A, Tsp42Ed, Tsp42Er, Ubc2, Vago, vri, wun, ZnT35C, ZnT63C, zye (PMID 16973896)

Zinc chloride results in decreased expression of mRNA:
- 128up, Ak6, ATPCL, Calr, Cpr11A, Cpr47Ec, Cpr78Cc, dl, dlt, Dph5, eEF1delta, elm, Epac, Manf, mdy, mge, mRpL19, mRpL49, mtSSB, Nplp2, Ns1, obst-E, psidin, Ipo9, rump, scf, Scox, Scp2, Sec13, sel, Srp54k, su(r), Tapdelta, TRAM, Tsp42Eg, Uro, Usp7, ValRS, verm (PMID 16973896)

Interactions in context:
- BIB protein results in increased susceptibility to zinc chloride (PMID 25209718)
- MTF-1 gene mutant form inhibits the reaction [zinc chloride results in increased expression of FER1HCH mRNA] (PMID 16973896)
- MTF-1 gene mutant form inhibits the reaction [zinc chloride results in increased expression of FER2LCH mRNA] (PMID 16973896)
- MTF-1 gene mutant form inhibits the reaction [zinc chloride results in increased expression of MTNA mRNA] (PMID 16973896)
- MTF-1 gene mutant form inhibits the reaction [zinc chloride results in increased expression of ZNT35C mRNA] (PMID 16973896)
- [MTNA co-treated with MTNB co-treated with MTNC co-treated with MTND] results in decreased susceptibility to zinc chloride (PMID 16508004)
- ZNT35C results in decreased susceptibility to zinc chloride (PMID 16973896)
